MNXR105928: Amino Acid-Polyamine-Organocation (APC)

Reaction: L-leucine (MNXM1106761) [side 1] + L-arginine (MNXM739527) [side 2] = L-leucine (MNXM1106761) [side 2] + L-arginine (MNXM739527) [side 1]
Mass and charge balanced. Transport between compartments.
Compounds:
- L-leucine (MNXM1106761; chebi:57427), C6H13NO2, charge 0, SMILES CC(C)C[C@H]([NH3+])C(=O)[O-]
- L-arginine (MNXM739527; chebi:32682), C6H15N4O2, charge 1, SMILES NC(=[NH2+])NCCC[C@H]([NH3+])C(=O)[O-]
EC numbers: 2.A.3.8.15

The same reaction in each source database:
- BiGG r2017 (Amino Acid-Polyamine-Organocation (APC)): L-Arginine [cytosol] + L-Leucine [extracellular] = L-Leucine [cytosol] + L-Arginine [extracellular]
- Rhea 71059: L-leucine(out) + L-arginine(in) = L-leucine(in) + L-arginine(out)
- VMH r2017: L-arginine [extracellular] + L-leucine [cytosol] => L-arginine [cytosol] + L-leucine [extracellular]
